Regulation of microvillus length enabled by unc45a Drer
Organism: Danio rerio
Type: Gene Ontology causal activity model

Activities:
1. activity of unc45a [mutant phenotype: PMID 35575086]
   is causally upstream of or within regulation of microvillus length [mutant phenotype: PMID 35575086]
2. activity of unc45a [mutant phenotype: PMID 35575086]
   is causally upstream of or within regulation of vesicle-mediated transport [mutant phenotype: PMID 35575086]

Gene products: unc45a